Pathway figure: IAA- and ABA-responsive transcription factor CgMYB58 upregulates lignin biosynthesis and triggers juice sac granulation in pummelo
Paper: The IAA- and ABA-responsive transcription factor CgMYB58 upregulates lignin biosynthesis and triggers juice sac granulation in pummelo. Meiyan Shi, et al. Hortic Res. 2020;7:139. PMC7458917, F2
Possible Homo sapiens genes, matched automatically to the figure's text: CTSC, DHX9, PER1, ACSL1, CAD, COMT

Caption: Heatmap of transcript levels in FPKM for genes that are involved in the lignin biosynthetic pathway and are distinctly expressed during five developmental stages between three cultivars. S1 to S5 represent 55, 85, 115, 145, and 205 DPA, respectively. The darker red color indicates a higher expression of the gene. The pale color shows a lower or lack of expression
